# palbociclib
Type: chemical
Organism: Homo sapiens
Identifier: CHEBI:85993

Targets:
- palbociclib (chemical) down-regulates CCND1 by chemical inhibition. Other
- palbociclib (chemical) down-regulates CCND2 by chemical inhibition. Other
- palbociclib (chemical) down-regulates CDK4 by chemical inhibition. Other
- palbociclib (chemical) down-regulates CDK6 by chemical inhibition. Other